# PLEKHG2 (pleckstrin homology and RhoGEF domain containing G2)

Organism: Homo sapiens
Source: PhosphoSitePlus regulatory sites

Modified sites with a known effect (2):
- Y489 phosphorylation: SEPVKDPyVMFPQNA | function: molecular association, regulation | protein binding: Arg (induced); Abl (induced); PIK3R3 (induced); PIK3R1 (induced) | PMID 24378532
- T680 phosphorylation: AIPSVPNtPSLSSTP | process: transcription, induced; cytoskeletal reorganization | note: neurite outgrowth | PMID 24554703

Protein type: GEF; GEF, misc.; Tumor suppressor
UniProt: Q9H7P9
